Relations of Homo sapiens MARK1 in HumanCyc, through Pathway Commons
Pathway Commons derived these pairs by rule from the database's reactions. Any PMIDs belong to those reactions, and may not test the pair.

MARK1 catalyses a step that follows the step catalysed by OGA [PMID 11788610].